Ligand: dasatinib
Type: synthetic organic, approved drug

Targets:
ABL proto-oncogene 1, non-receptor tyrosine kinase [ABL1] (inhibitor, inhibition; pKd 10.5; human; PMID 31539241)
ABL proto-oncogene 1, non-receptor tyrosine kinase [ABL1] (inhibitor, inhibition; pIC50 9.6; human; PMID 23279183)
salt inducible kinase 1 [SIK1] (inhibitor, inhibition; pIC50 8.5; human; PMID 25351958)
salt inducible kinase 2 [SIK2] (inhibitor, inhibition; pIC50 8.5; human; PMID 25351958)
SIK family kinase 3 [SIK3] (inhibitor, inhibition; pIC50 8.0; human; PMID 25351958)
SRC proto-oncogene, non-receptor tyrosine kinase [SRC] (inhibitor, inhibition; pIC50 9.1; human; PMID 15930265)